Sterile inflammation generated by chlamydial infection of uterine epithelium
Chlamydia evasion of neutrophil host defense results in NLRP3 dependent myeloid-mediated sterile inflammation through the purinergic P2X7 receptor. Chunfu Yang, et al. Nat Commun. 2021;12:5454. PMC8443728, F7

a NLRP3 inflammasome activation through ATP-P2X7 signaling pathway in phagocytic cells. b ATP released from chlamydiae infected oviduct epithelial cells (Fig. ) and luminal neutrophils function (i) directly through penetrating the lamina propria facilitated by matrix metallopeptidase 9 (MMP9) degradation of extracellular matrix molecules that has been shown to amplify the inflammatory response to chlamydial infection, or (ii) by paracrine/autocrine via P2R cascading purinergic signaling and exacerbation of the macrophage inflammatory response. Because immunopathology occurs independently of the IL-1R and various PAMPs, we propose the processed N-terminal IL-1α is translocated to the nucleus to transcriptionally regulate pro-inflammatory cytokines which drive immunopathology. Notably, macrophage-associated immunopathology occurred independently of detectable chlamydial infection (Fig. ) presenting a model where mucosal infection generated DAMP signaling, which triggers sterile macrophage-associated inflammation in submucosal tissue.
